THI13 (SGD:S000002403)
Organism: Saccharomyces cerevisiae S288C
Type: Gene Ontology causal activity model

Annotated activities:
- THI13 acts in thiamine biosynthetic process [PMID 12777485]